Left side:
- taurodeoxycholate (outside): CHEBI:36261; formula C26H44NO6S, charge -1; SMILES C[C@H](CCC(=O)NCCS(=O)(=O)[O-])[C@H]1CC[C@H]2[C@@H]3CC[C@@H]4C[C@H](O)CC[C@]4(C)[C@H]3C[C@H](O)[C@]12C
- 2 x Na(+) [sodium(1+)] (outside): CHEBI:29101; formula Na, charge 1; SMILES [Na+]
Right side:
- taurodeoxycholate (inside): CHEBI:36261; formula C26H44NO6S, charge -1; SMILES C[C@H](CCC(=O)NCCS(=O)(=O)[O-])[C@H]1CC[C@H]2[C@@H]3CC[C@@H]4C[C@H](O)CC[C@]4(C)[C@H]3C[C@H](O)[C@]12C
- 2 x Na(+) [sodium(1+)] (inside): CHEBI:29101; formula Na, charge 1; SMILES [Na+]
Reaction SMILES (left to right): [H][C@]12CC[C@]3([H])[C@]([H])(C[C@H](O)[C@@]4(C)[C@@]3([H])CC[C@]4([H])[C@H](C)CCC(=O)NCCS(=O)(=O)[O-])[C@@]1(C)CC[C@@H](O)C2.[Na+].[Na+]>>[H][C@]12CC[C@]3([H])[C@]([H])(C[C@H](O)[C@@]4(C)[C@@]3([H])CC[C@]4([H])[C@H](C)CCC(=O)NCCS(=O)(=O)[O-])[C@@]1(C)CC[C@@H](O)C2.[Na+].[Na+]
Status: approved, transport across a membrane, chemically balanced.

Enzymes curated in Swiss-Prot (8 proteins, 5 organisms):
- Oryctolagus cuniculus (Rabbit): SLC10A2, Ileal sodium/bile acid cotransporter (Q28727; experimental; PMID:10484607)
- Cricetulus griseus (Chinese hamster) (Cricetulus barabensis griseus): SLC10A2, Ileal sodium/bile acid cotransporter (Q60414; by similarity)
- Homo sapiens (Human): SLC10A2, Ileal sodium/bile acid cotransporter (Q12908; by similarity); SLC10A1, Hepatic sodium/bile acid cotransporter (Q14973; by similarity)
- Mus musculus (Mouse): Slc10a1, Hepatic sodium/bile acid cotransporter (O08705; by similarity); Slc10a2, Ileal sodium/bile acid cotransporter (P70172; by similarity)
- Rattus norvegicus (Rat): Slc10a1, Hepatic sodium/bile acid cotransporter (P26435; by similarity); Slc10a2, Ileal sodium/bile acid cotransporter (Q62633; by similarity)

Literature: PMID:10484607

These participants make up RHEA:72087: taurodeoxycholate(out) + 2 Na(+)(out) = taurodeoxycholate(in) + 2 Na(+)(in)
